Organism: Homo sapiens

Regulation collected from pathway and interaction resources:
- Signalling regulators without a cited paper, each activates [this gene product]: FOXA2, FOXA3, NR3C1 [Wang]
- NR3C1 (Glucocorticoid receptor) induces transcription of [this gene product] [ExTRI, GEREDB, HOCOMOCO, NTNU.Curated, TRRUST, DoRothEA confidence C; PMID 12815172, 15310238, 15459252, 18177856, 22465009, 8094667, 9210406]
- FOXA1 (Hepatocyte nuclear factor 3-alpha) induces transcription of [this gene product] [ExTRI, GEREDB, NTNU.Curated, PAZAR, DoRothEA confidence D; PMID 8101632]
- FOXM1 (Forkhead box protein M1) induces transcription of [this gene product] [ExTRI, NTNU.Curated; PMID 8817653]
- Small molecules without a cited paper, each acts on [this gene product]: 126941, 5746, 5755 [CancerDrugsDB]
- 7SK acts on [this gene product] [LncRNADisease; PMID 20471949, 20976203]
- Binding partners, no direction known: [this gene product] [HINT, HuRI, IntAct; PMID 25502805, 31515488, 32296183]; UBE3A [HINT, HuRI, IntAct; PMID 25910212, 24722188, 31515488, 32296183]

Intercellular roles and location: intracellular, receptor

Target: TAT
Identifier: P17735
Protein name: Tyrosine aminotransferase